Caption: Organization of the MGS gene cluster (a) and proposed biosynthetic pathway for iso-MGS and its biosynthetic relationship to MGS and DGN A, 13-epi-DGN A, and B (b) (). ACP acyl carrier protein, AMT aminotransferase, AT acyltransferase, DGN dorrigocin, DH dehydratase, iso-MGS iso-migrastatin, KR ketoreductase, KS ketoacyl synthase, MGS migrastatin, MT methyltransferase, PKS polyketide synthase, TE thioesterase, ? domain of unknown function
Paper: Titer improvement of iso-migrastatin in selected heterologous Streptomyces hosts and related analysis of mRNA expression by quantitative RT–PCR. Dong Yang, et al. Appl Microbiol Biotechnol. ;89(6):1709-1719. PMC3105603, F5
Pathway figure: Organization of the MGS gene cluster (a) and proposed biosynthetic pathway for iso-MGS and its biosynthetic relationship to MGS and DGN A, 13-epi-DGN A, and B (b) ()
